ganglioside GM3 (cpd41106) in ModelSEED biochemistry

formula C27H43N2O21R2, charge -1; SMILES *C(=O)N[C@@H](CO[C@@H]1O[C@H](CO)[C@@H](O[C@@H]2O[C@H](CO)[C@H](O)[C@H](O[C@]3(C(=O)[O-])C[C@H](O)[C@@H](NC(C)=O)[C@H]([C@H](O)[C@H](O)CO)O3)[C@H]2O)[C@H](O)[C@H]1O)[C@@H](*)O

Synonyms: ganglioside GM3(1-)

ChEBI 79210

Formed in:
- H2O + ganglioside GM2 <=> N-Acetyl-beta-D-galactosamine + ganglioside GM3 (rxn52536)
- H2O + ganglioside GD3 <=> Neu5Ac + ganglioside GM3 (rxn52556)
Consumed in:
- UDP-GalNAc + ganglioside GM3 <=> UDP + H+ + ganglioside GM2 (rxn51692)
- H2O + ganglioside GM3 <=> Neu5Ac + beta-D-galactosyl-(1->4)-beta-D-glucosyl-(1<->1)-ceramide (rxn52558)
- CMP-N-acetylneuraminate + ganglioside GM3 <=> CMP + H+ + ganglioside GD3 (rxn52591)
- H2O + ganglioside GM3 <=> N-acetyl-alpha-neuraminosyl-(2->3)-beta-D-galactosyl-(1->4)-D-glucose + an N-acyl-sphingoid base (rxn55887)